RSP5-UBC5 ubiquitin ligase complex
Organism: Saccharomyces cerevisiae S288C
Complex Portal accession: CPX-26753

Ubiquitin ligase complex that plays a role in ubiquitylating RNA Polymerase II (RNAPII) in response to DNA damage; ubiquitinates RPO21 (P04050), the catalytic component of RNAPII, thereby enabling synthesis of mRNA precursors and many functional non-coding RNAs. The complex mediates ATP-dependent ubiquitination through sequential ubiquitin transfer from the E1 enzyme UBA1 (P22515) to the E2 enzyme UBC5 forming thioester intermediates, followed by HECT-type E3 ligase-RSP5 catalyzed transfer of ubiquitin to Lys63-polyubiquitin chains or the N-terminus of substrate proteins.

Properties: HECT E3 ligases catalyze substrate ubiquitination via a two-step mechanism involving formation of a transient ubiquitin-thioester intermediate with a catalytic cysteine in the HECT domain, followed by ubiquitin transfer to the substrate. The HECT domain comprises an N-terminal E2-binding lobe and a C-terminal catalytic lobe connected by a flexible linker that enables juxtaposition of E2 and E3 catalytic residues. RSP5's WW domains bind PY motifs in target substrate proteins.

Gene Ontology: ubiquitin ligase complex (GO:0000151); ubiquitin protein ligase activity (GO:0061630); protein K63-linked ubiquitination (GO:0070534)

Components:
- UBC5 (Ubiquitin-conjugating enzyme E2-16 kDa, UniProt P15732)
- RSP5 (E3 ubiquitin-protein ligase RSP5, UniProt P39940)

EC: 2.3.2.23, 2.3.2.26
Evidence: biological system reconstruction evidence based on inference from background scientific knowledge used in manual assertion (ECO:0005547)
References: PMID 19920177, PMID 9858558, PMID 17418786, PMID 32983929, PMID 21357418